Organism: Francisella tularensis subsp. holarctica (strain LVS)

Sub-pathway: D-ribose 5-phosphate from D-ribulose 5-phosphate (non-oxidative stage)
Step 1 of 1: Ribose-5-phosphate isomerase A, gene rpiA (FTL_0736), UniProt Q2A467, EC 5.3.1.6
  aldehydo-D-ribose 5-phosphate = D-ribulose 5-phosphate [RHEA:14657]
  Function: Catalyzes the reversible conversion of ribose-5-phosphate to ribulose 5-phosphate.
  Evidence for the pathway: by sequence model

Pathway: pentose phosphate pathway (carbohydrate degradation) in Francisella tularensis subsp. holarctica (strain LVS).
